Pyridoxine 5'-phosphate biosynthesis in Saccharophagus degradans (strain 2-40 / ATCC 43961 / DSM 17024)

Class: Cofactor biosynthesis

Sub-pathway: pyridoxine 5'-phosphate from D-erythrose 4-phosphate
Step 2 of 5: Erythronate-4-phosphate dehydrogenase, gene pdxB (Sde_1159), UniProt Q21LK8, EC 1.1.1.290
  4-phospho-D-erythronate + NAD(+) = (R)-3-hydroxy-2-oxo-4-phosphooxybutanoate + NADH + H(+) [RHEA:18829]
  Location: Cytoplasm
  Evidence for the pathway: by sequence model
Step 4 of 5: 4-hydroxythreonine-4-phosphate dehydrogenase, gene pdxA (Sde_0738), UniProt Q21MS9, EC 1.1.1.262
  4-(phosphooxy)-L-threonine + NAD(+) = 3-amino-2-oxopropyl phosphate + CO2 + NADH [RHEA:32275]
  Cofactors: Zn(2+), Mg(2+), Co(2+)
  Location: Cytoplasm
  Function: Catalyzes the NAD(P)-dependent oxidation of 4-(phosphooxy)-L-threonine (HTP) into 2-amino-3-oxo-4-(phosphooxy)butyric acid which spontaneously decarboxylates to form 3-amino-2-oxopropyl phosphate (AHAP).
  Evidence for the pathway: by sequence model
